A KEGG ortholog group

## Functional classification
* KEGG Orthology (KO) > Not Included in Pathway or Brite > Poorly characterized > Function unknown

This ortholog is uncharacterized protein.
KEGG ortholog K09768

## Genes in model organisms
* Escherichia coli K-12 MG1655: yaiI
* Bacillus subtilis subsp. subtilis 168: yqxD
* Pseudomonas aeruginosa PAO1: PA5247

## Cross-references
* COG: COG1671
